Organism: Aromatoleum aromaticum (strain DSM 19018 / LMG 30748 / EbN1) (Azoarcus sp. (strain EbN1))

Sub-pathway: (S)-malate from isocitrate
Step 2 of 2: Malate synthase G, gene glcB (AZOSEA04280), UniProt Q5P811, EC 2.3.3.9
  glyoxylate + acetyl-CoA + H2O = (S)-malate + CoA + H(+) [RHEA:18181]
  Cofactors: Mg(2+)
  Location: Cytoplasm
  Function: Involved in the glycolate utilization. Catalyzes the condensation and subsequent hydrolysis of acetyl-coenzyme A (acetyl-CoA) and glyoxylate to form malate and CoA.
  Evidence for the pathway: by sequence model

Pathway: glyoxylate cycle (carbohydrate metabolism) in Aromatoleum aromaticum (strain DSM 19018 / LMG 30748 / EbN1) (Azoarcus sp. (strain EbN1)).
